Text mining of the figure suggests these Homo sapiens genes: RYR2, MTOR, IRF9, GFAP, MCL1, STAM

Caption: Mining genetic information from abstracts cited within PubMed, our method generated a consensus network using large numbers of Bayesian networks representing potential genetic interactions within the JAK-STAT signaling (blue nodes) and Cardiac Muscle Contraction (orange nodes) KEGG pathways. Gray nodes are randomly selected negative controls. This graph shows the consensus network at a resolution of 0.9. Edges between genes indicate an inferred relationship. Green lines indicate a conserved interaction between the consensus network and the KEGG pathway, red lines indicate a novel interaction within the pathway, and brown lines indicate pathway-pathway interactions.
Paper: Inferring gene and protein interactions using PubMed citations and consensus Bayesian networks. Anthony Deeter, et al. PLoS One. 2017;12(10):e0186004. PMC5648141, F10
Pathway figure: Inferring gene and protein interactions using PubMed citations and consensus Bayesian networks
